plxnb2a.1 (ZFIN:ZDB-GENE-030131-8917)
GO-CAM causal activity model. Organism: Danio rerio.

Annotated activities:
- plxnb2a.1 acts causally upstream of or within sprouting angiogenesis [genetic interaction: PMID 19422817]